IKK-NF-kappaB cascade ( CD4 T cell receptor signaling )
Source: INOH, through Pathway Commons. Organism: Homo sapiens.
Pathway Commons derived these pairs by rule from the database's reactions. Any PMIDs belong to those reactions, and may not test the pair. Where INOH names a whole class, such as kinases, every member is listed, tested or not.

Relations between its molecules:
- CHUK changes the state of NFKBIA [PMID 7479976, 7739562, 7796813, 7878466, 8550590, 8601309 and 145 more].
- IKBKB changes the state of NFKBIA [PMID 7479976, 7739562, 7796813, 7878466, 8550590, 8601309 and 151 more]; NFKBIB [PMID 9135156, 9315679, 9346485, 9721103, 9914500, 10593898 and 14 more].
- IKBKG changes the state of NFKBIA [PMID 7739562, 7878466, 8601309, 9135156, 9150141, 9252186 and 31 more].
- CHUK controls phosphorylation of NFKBIA [PMID 7479976, 7739562, 7796813, 7878466, 8550590, 8601309 and 138 more]; NFKBIB [PMID 8657102, 9135156, 9252186, 9315679, 9689078, 9721103 and 15 more]; NFKBIE [PMID 9135156, 9315679, 9721103, 9914500, 10593898, 11973130 and 7 more].
- IKBKB controls phosphorylation of NFKBIA [PMID 7479976, 7739562, 7796813, 7878466, 8550590, 8601309 and 144 more]; NFKBIB [PMID 9135156, 9315679, 9346485, 9721103, 9914500, 10593898 and 14 more]; NFKBIE [PMID 9135156, 9315679, 9721103, 9914500, 10593898, 11973130 and 7 more].
- IKBKG controls phosphorylation of NFKBIA [PMID 7739562, 7878466, 8601309, 9135156, 9150141, 9252186 and 25 more]; NFKBIB [PMID 9135156, 9315679, 9721103, 9914500, 10593898, 10723127 and 12 more]; NFKBIE [PMID 9135156, 9315679, 9721103, 9914500, 10593898, 11973130 and 7 more].
- Found in complexes with one another: NFKB1, NFKBIA, RELA [PMID 9135156, 9556555, 9738011, 9751059, 11973130, 12620219 and 6 more].
- Found in complexes with one another: NFKB1, NFKBIB, RELA [PMID 9135156, 11973130, 12620219, 14743216, 15653317].
- Found in complexes with one another: NFKB1, NFKBIE, RELA [PMID 9135156, 11973130, 12620219, 14743216, 15653317].
- Found in complexes with one another: CHUK, IKBKB, IKBKG [PMID 9346485, 9751059, 9751060, 10893415, 11057907, 11971985 and 10 more].

Genes (8): CHUK, IKBKB, IKBKG, NFKB1, NFKBIA, NFKBIB, NFKBIE, RELA